GALR2
Type: protein
Organism: Homo sapiens
Identifier: O43603
Protein name: Galanin receptor type 2

Curated causal relations that act on it:
GAL (Galanin peptides) up-regulates GALR2 by binding.
  Evidence (PMID 10601261; Homo sapiens): Galanin showed high affinity for the galr1 (ic(50) = 0.097 nm) and galr2 receptors (ic(50) = 0.48 nm).

GALP (Galanin-like peptide) up-regulates GALR2 by binding.
  Evidence (PMID 10601261; Homo sapiens): Galp is therefore an endogenous ligand that preferentially binds the galr2 receptor

SPX (Spexin) up-regulates the activity of GALR2 by binding.
  Evidence (PMID 24517231; Homo sapiens, HEK-293 cell): Coevolution of the spexin/galanin/kisspeptin family: Spexin activates galanin receptor type II and III.

Galanin (small molecule) up-regulates the activity of GALR2 by chemical activation.
  Evidence (PMID 31160049; Homo sapiens; Ligand-GPCR dataset): Here we systematically quantified ligand-induced interactions between 148 GPCRs and all 11 unique G alpha subunit C-termini. For each receptor, we probed chimeric G alpha subunit activation via a transforming growth factor-alpha (TGF alpha) shedding response in HEK293 cells lacking endogenous Gq/11- and G12/13- signaling.   We defined positive coupling if any member of the subfamily scored LogRAi ≥ -1 and negative coupling if all of the members scored LogRAi < -1 (Figure 3A-B). ROC analysis gives AUC = 0.78 (Figure S4A) when considering high-confidence known coupling data and suggested a threshold of LogRAi ≥ -1.0 for defining true couplings.   The score associated to this interaction has a LogRAi ≥ -1.0.